Pathway figure: Molecular signaling pathways, pathophysiological features in various organs, and treatment strategies in SARS-CoV2 infection
Paper: Molecular signaling pathways, pathophysiological features in various organs, and treatment strategies in SARS-CoV2 infection. Yousef. Rasmi, et al. Acta Histochem. 2022 Jul;124(5):151908-151908. PMC9130726, F1
Possible Homo sapiens genes, matched automatically to the figure's text: IL1B, IL18, TNF

Caption: Cytokine signaling pathways related to pathogenesis of COVID- 19. The binding of ligands to receptors causes auto- and trans-phosphorylation of JAK proteins, which causes STATs to be phosphorylated and dimerized, followed by their translocation to the nucleus, and exert their effect by binding to related DNA sequences and affect the expression of genes responsive to inflammatory cytokines ().]. IL-6 can involve in the CRS by activating JAK/STAT-3 pathway. Furthermore, IL-1, IL-18, and TNF-α can bind to specific receptors and cause more nuclear NF-B translocation and phosphorylation of p38 MAPK, leading to an increased expression of chemokines and pro-inflammatory cytokines (). (created with biorender.com).
